Pathway: 7,8-dihydroneopterin triphosphate biosynthesis
Organism: Gillisella ampelina (strain ATCC BAA-846 / DSM 112012 / S4) (Agrobacterium vitis)

Class: Cofactor biosynthesis

Sub-pathway: 7,8-dihydroneopterin triphosphate from GTP
Step 1 of 1: GTP cyclohydrolase 1, gene folE (Avi_2207), UniProt B9JWF1, EC 3.5.4.16
  GTP + H2O = 7,8-dihydroneopterin 3'-triphosphate + formate + H(+) [RHEA:17473]
  Evidence for the pathway: by sequence model
